MiRNAs targeting the IGF1R pathway in its entirety
Targeting IGF1R pathway in cancer with microRNAs: How close are we?. Arathy S. Kumar, et al. RNA Biol. 2018;15(3):320-326. PMC5927721, Figure 1

Overview of miRNAs targeting the IGF1R pathway in its entirety.

Automatic matches of the figure's words to Homo sapiens gene names (unchecked): MIR675, MIR601, GRB2, MIR634, SHE, TSC2, TSC1, FOXO1, MIR132, MIR449A, BAD, GSK3B, MIR21, MIR455, MIR137
